Protein: Rit1 (Ras-like without CAAX 1)
Organism: Mus musculus
Source: PhosphoSitePlus regulatory sites
Protein type: G protein; G protein, monomeric; G protein, monomeric, Ras
UniProt: P70426

Modified sites with a known effect (2):
- K135 ubiquitylation: PVVLVGNkSDLKQLR | domain Ras | function: protein degradation; ubiquitination | note: ubiquitination occured only when TUBEs and LZTR1 were coexpressed, when RIT1 oncogenic mutations are present ubiquitination was decreased | PMID 30872527
- K187 ubiquitylation: REIRKKEkELVLAME | function: protein degradation; ubiquitination | note: ubiquitination occured only when TUBEs and LZTR1 were coexpressed, when RIT1 oncogenic mutations are present ubiquitination was decreased | PMID 30872527
